MNXR202126: (2E,6E)-farnesyl-diphosphate diphosphate-lyase [(+)-exo-beta-bergamotene-forming]

Reaction: diphosphate + (+)-exo-beta-bergamotene = (2E,6E)-farnesyl diphosphate
Mass and charge balanced.
Compounds:
- diphosphate (MNXM11; chebi:33019), HO7P2, charge -3, SMILES [H]OP(=O)([O-])OP(=O)([O-])[O-]
- (+)-exo-beta-bergamotene (MNXM30107; chebi:193166), C15H24, charge 0, SMILES C=C1CC[C@H]2C[C@@H]1[C@]2(C)CCC=C(C)C
- (2E,6E)-farnesyl diphosphate (MNXM1363833; chebi:175763), C15H25O7P2, charge -3, SMILES CC(C)=CCC/C(C)=C/CC/C(C)=C/COP(=O)([O-])OP(=O)([O-])[O-]
EC numbers: 4.2.3.211 ((+)-exo-beta-bergamotene synthase)

The same reaction in each source database:
- KEGG R13104 ((2E,6E)-farnesyl-diphosphate diphosphate-lyase [(+)-exo-beta-bergamotene-forming]): trans,trans-Farnesyl diphosphate <=> (+)-exo-beta-Bergamotene + Diphosphate
- MetaCyc RXN-23541: (2E,6E)-farnesyl diphosphate => (+)-exo-beta-bergamotene + diphosphate
- Rhea 74587: (2E,6E)-farnesyl diphosphate = (+)-exo-beta-bergamotene + diphosphate
